iND750: Glucosamine Metabolism
Organism: Saccharomyces cerevisiae S288C
1 reaction.

1. Glucosamine-6-phosphate deaminase, EC 3.5.99.6
   D-Glucosamine 6-phosphate + H2O -> D-Fructose 6-phosphate + Ammonium  (cytosol)